DDX19A (DEAD-box helicase 19A)
Homo sapiens, PhosphoSitePlus regulatory sites

Protein type: EC 3.6.4.13; Helicase
UniProt: Q9NUU7

Modified sites with a known effect (1):
- K26 sumoylation: SMTNLQIkEEKVKAD | function: molecular association, regulation; intracellular localization | protein binding: GLE1 (induced) | note: enriched at the nuclear envelope,  regulates mRNA export from nucleus | PMID 35080244
